maltose degradation (MetaCyc pathway; reactions matched in BKMS-react)

1. maltose + phosphate = D-glucose + beta-D-glucose 1-phosphate
   enzyme: maltose phosphorylase (EC 2.4.1.8) [Bacillus subtilis subsp. subtilis str. 168 mdxK]
   note: natural substrates
   ids: KEGG R01555,R06040; MetaCyc MALTOSE-PHOSPHORYLASE-RXN; BRENDA BR44251
2. beta-D-Glucose 1-phosphate = beta-D-glucose 6-phosphate
   enzyme: phosphoglucosamine mutase (EC 5.4.2.10) [Escherichia coli K-12 glmM; Bacillus subtilis subsp. subtilis str. 168 glmM]; beta-Phosphoglucomutase (EC 5.4.2.6) [Escherichia coli K-12 ycjU; Bacillus subtilis subsp. subtilis str. 168 yvdM]
   note: natural substrates
   ids: KEGG R02728; MetaCyc BETA-PHOSPHOGLUCOMUTASE-RXN; SABIO-RK 2618; BRENDA BR22
Gene names in square brackets are Swiss-Prot proteins with that EC number.